Pathway figure: Knockout Gene-Based Evidence for PIWI-Interacting RNA Pathway in Mammals
Paper: Knockout Gene-Based Evidence for PIWI-Interacting RNA Pathway in Mammals. Yinuo Li, et al. Front Cell Dev Biol. 2021;9:681188. PMC8317503, F1
Possible Homo sapiens genes, matched automatically to the figure's text: TDRD12, TDRD6, DDX4, TDRD1, TEX15, TDRD9, SPOCD1, DNMT3L, DNMT3A
Possible Mus musculus genes, matched automatically to the figure's text: Tdrd12, Tdrd6, Ddx4, Tdrd1, Tex15, Tdrd9, Spocd1, baf, Dnmt3l, Dnmt3a

Caption: Ping-pong cycle and MIWI2-piRNA-guided chromatin remodeling.
